A KEGG ortholog group

[Functional classification]
KEGG Orthology (KO) > Brite Hierarchies > Protein families: genetic information processing > Chromosome and associated proteins
Chromosome and associated proteins > Eukaryotic type > Histone modification proteins > HAT complexes > SAS complex

Name of this ortholog: something about silencing protein 4
KEGG ortholog K11402
Symbol: SAS4

[Genes in model organisms]
Saccharomyces cerevisiae (budding yeast): SAS4

[References]
Sutton A et al. Sas4 and Sas5 are required for the histone acetyltransferase activity of Sas2 in the SAS complex. J Biol Chem 278:16887-92 (2003) doi:10.1074/jbc.M210709200
